SNX-5422
Mus musculus, Comparative Toxicogenomics Database, MeSH C561943

Interactions in context:
- SNX-5422 inhibits the reaction [2-chloroethyl ethyl sulfide results in increased cleavage of CASP1 protein] (PMID 37914412)
- SNX-5422 inhibits the reaction [oxophenylarsine results in increased cleavage of CASP1 protein] (PMID 37914412)
- SNX-5422 inhibits the reaction [2-chloroethyl ethyl sulfide results in increased cleavage of CASP3 protein] (PMID 37914412)
- SNX-5422 inhibits the reaction [oxophenylarsine results in increased cleavage of CASP3 protein] (PMID 37914412)
- SNX-5422 inhibits the reaction [oxophenylarsine results in increased expression of CCL11 mRNA] (PMID 37914412)
- SNX-5422 inhibits the reaction [2-chloroethyl ethyl sulfide results in increased expression of CCL2 mRNA] (PMID 37914412)
- SNX-5422 inhibits the reaction [2-chloroethyl ethyl sulfide results in increased expression of CCL3 mRNA] (PMID 37914412)
- SNX-5422 inhibits the reaction [2-chloroethyl ethyl sulfide results in increased expression of CCL4 mRNA] (PMID 37914412)
- SNX-5422 inhibits the reaction [2-chloroethyl ethyl sulfide results in increased expression of CCR5 mRNA] (PMID 37914412)
- SNX-5422 inhibits the reaction [2-chloroethyl ethyl sulfide results in increased expression of CD33 mRNA] (PMID 37914412)
- SNX-5422 inhibits the reaction [2-chloroethyl ethyl sulfide results in increased expression of CHIL3 mRNA] (PMID 37914412)
- SNX-5422 inhibits the reaction [oxophenylarsine results in increased expression of CHIL3 mRNA] (PMID 37914412)
- SNX-5422 inhibits the reaction [2-chloroethyl ethyl sulfide results in increased expression of CSF3 mRNA] (PMID 37914412)
- SNX-5422 inhibits the reaction [oxophenylarsine results in increased expression of CSF3 mRNA] (PMID 37914412)
- SNX-5422 inhibits the reaction [oxophenylarsine results in increased expression of CTSK mRNA] (PMID 37914412)
- SNX-5422 inhibits the reaction [oxophenylarsine results in increased expression of CTSL mRNA] (PMID 37914412)
- SNX-5422 inhibits the reaction [2-chloroethyl ethyl sulfide results in increased expression of CXCL1 mRNA] (PMID 37914412)
- SNX-5422 inhibits the reaction [oxophenylarsine results in increased expression of CXCL1 mRNA] (PMID 37914412)
- SNX-5422 inhibits the reaction [2-chloroethyl ethyl sulfide results in increased expression of CXCL2 mRNA] (PMID 37914412)
- SNX-5422 inhibits the reaction [2-chloroethyl ethyl sulfide results in increased expression of CXCL3 mRNA] (PMID 37914412)
- SNX-5422 inhibits the reaction [2-chloroethyl ethyl sulfide results in increased expression of CXCL5 mRNA] (PMID 37914412)
- SNX-5422 inhibits the reaction [oxophenylarsine results in increased expression of CXCL5 mRNA] (PMID 37914412)
- SNX-5422 inhibits the reaction [oxophenylarsine results in increased expression of CXCR2 mRNA] (PMID 37914412)
- SNX-5422 inhibits the reaction [2-chloroethyl ethyl sulfide results in increased expression of FOS mRNA] (PMID 37914412)
- SNX-5422 inhibits the reaction [oxophenylarsine results in increased expression of HMOX1 mRNA] (PMID 37914412)
- SNX-5422 inhibits the reaction [oxophenylarsine results in increased expression of HP mRNA] (PMID 37914412)
- SNX-5422 inhibits the reaction [oxophenylarsine results in increased expression of IL10 mRNA] (PMID 37914412)
- SNX-5422 inhibits the reaction [2-chloroethyl ethyl sulfide results in increased expression of IL6 mRNA] (PMID 37914412)
- SNX-5422 inhibits the reaction [2-chloroethyl ethyl sulfide results in increased expression of IL6 protein] (PMID 37914412)
- SNX-5422 inhibits the reaction [oxophenylarsine results in increased expression of IL6 mRNA] (PMID 37914412)
- SNX-5422 inhibits the reaction [oxophenylarsine results in increased expression of IL6 protein] (PMID 37914412)
- SNX-5422 inhibits the reaction [oxophenylarsine results in increased expression of ITGB3 mRNA] (PMID 37914412)
- SNX-5422 inhibits the reaction [2-chloroethyl ethyl sulfide results in increased expression of MMP13 mRNA] (PMID 37914412)
- SNX-5422 inhibits the reaction [oxophenylarsine results in increased expression of MMP13 mRNA] (PMID 37914412)
- SNX-5422 inhibits the reaction [oxophenylarsine results in increased expression of MMP2 mRNA] (PMID 37914412)
- SNX-5422 inhibits the reaction [2-chloroethyl ethyl sulfide results in increased expression of MRC1 mRNA] (PMID 37914412)
- SNX-5422 inhibits the reaction [oxophenylarsine results in increased expression of MRC1 mRNA] (PMID 37914412)
- SNX-5422 inhibits the reaction [2-chloroethyl ethyl sulfide results in increased expression of MSR1 mRNA] (PMID 37914412)
- SNX-5422 inhibits the reaction [oxophenylarsine results in increased expression of MSR1 mRNA] (PMID 37914412)
- SNX-5422 inhibits the reaction [2-chloroethyl ethyl sulfide results in increased expression of NLRP3 mRNA] (PMID 37914412)
- SNX-5422 inhibits the reaction [2-chloroethyl ethyl sulfide results in increased expression of NLRP3 protein] (PMID 37914412)
- SNX-5422 inhibits the reaction [oxophenylarsine results in increased expression of NOS2 mRNA] (PMID 37914412)
- SNX-5422 inhibits the reaction [oxophenylarsine results in increased expression of NOS3 mRNA] (PMID 37914412)
- SNX-5422 inhibits the reaction [2-chloroethyl ethyl sulfide results in increased expression of PLAUR mRNA] (PMID 37914412)
- SNX-5422 inhibits the reaction [2-chloroethyl ethyl sulfide results in increased expression of PTGS2 mRNA] (PMID 37914412)
- SNX-5422 inhibits the reaction [oxophenylarsine results in increased expression of RRAD mRNA] (PMID 37914412)
- SNX-5422 inhibits the reaction [oxophenylarsine results in increased expression of SAA1 mRNA] (PMID 37914412)
- SNX-5422 inhibits the reaction [oxophenylarsine results in increased expression of SAA3 mRNA] (PMID 37914412)
- SNX-5422 inhibits the reaction [oxophenylarsine results in increased expression of SERPINE1 mRNA] (PMID 37914412)
- SNX-5422 inhibits the reaction [oxophenylarsine results in increased expression of SPP1 mRNA] (PMID 37914412)
- SNX-5422 inhibits the reaction [2-chloroethyl ethyl sulfide results in increased expression of TIMP1 mRNA] (PMID 37914412)
- SNX-5422 inhibits the reaction [oxophenylarsine results in increased expression of TIMP1 mRNA] (PMID 37914412)
- SNX-5422 inhibits the reaction [2-chloroethyl ethyl sulfide results in increased expression of TNFSF11 mRNA] (PMID 37914412)

Effects on cell and tissue processes:
- SNX-5422 inhibits the reaction [2-chloroethyl ethyl sulfide results in increased apoptotic process], in Skin (PMID 37914412)
- SNX-5422 inhibits the reaction [oxophenylarsine results in increased apoptotic process], in Skin (PMID 37914412)
- SNX-5422 inhibits the reaction [2-chloroethyl ethyl sulfide results in increased leukocyte migration involved in inflammatory response], in Skin (PMID 37914412)
- SNX-5422 inhibits the reaction [oxophenylarsine results in increased leukocyte migration involved in inflammatory response], in Skin (PMID 37914412)
